Uncharacterized ABC transporter ATP-binding protein ybbA (ybbA, b0495, UniProt P0A9T8)

Organism: Escherichia coli K-12 MG1655
Location: Cytoplasmic
General function: Involved in nucleotide binding
Specific function: Specific function unknown

Gene Ontology
Function: adenyl nucleotide binding; adenyl ribonucleotide binding; ATP binding; ATPase activity; binding; catalytic activity; hydrolase activity; hydrolase activity, acting on acid anhydrides; hydrolase activity, acting on acid anhydrides, in phosphorus-containing anhydrides; nucleoside binding; nucleoside-triphosphatase activity; nucleotide binding; purine nucleoside binding; pyrophosphatase activity

References
PMID 9278503, PMID 8098033, PMID 16738553